Organism: Homo sapiens
Source: DIANA-TarBase

Experimentally supported targets (62):
AKAP11, ALCAM, APLP1, B3GNT2, CBX6, CD164, CPSF2, DAP3, DARS1, DLX2, DTX4, EFR3A, EIF4A3, ELMO2, ESF1, FAM120A, FAM168B, FAU, FDFT1, GLYR1, HERC2, HLA-C, HSD17B12, HYPK, LDAH,
LIG3, MACF1, MCM2, MED23, MTA2, MTPN, NIPBL, PARP11, PDE3B, PGM1, PIKFYVE, PIP4K2C, PLEC, PNP, POLR2A, PRKAR1A, PRXL2B, QSER1, RAPH1, RBM26, RPRD2, RPS23, RPS9, SAFB2, SARAF,
SHISA5, SLC25A28, SLC66A3, SLC7A2, SNRNP200, SNRNP48, SPATA33, TM9SF3, TRAM1, WDR41, ZC3H7A, ZNF267

microRNA: hsa-miR-1296-5p
